Relations of Homo sapiens NDUFS2 in Recon X, through Pathway Commons
Pathway Commons derived these pairs by rule from the database's reactions. Any PMIDs belong to those reactions, and may not test the pair.

NDUFS2 catalyses a step that follows the step catalysed by ALDH1B1 [PMID 7180843, 10453733, 11047755, 19185523, 19185524]; ALDH2 [PMID 7180843, 10453733, 11047755, 19185523, 19185524]; ALDH3A2 [PMID 7180843, 10453733, 11047755, 19185523, 19185524]; ALDH7A1 [PMID 7180843, 10453733, 11047755, 19185523, 19185524]; ALDH9A1 [PMID 7180843, 10453733, 11047755, 19185523, 19185524]; CFAP410 [PMID 340460, 2115809, 2923620, 3338458, 7180843, 8401296 and 8 more]; COQ3 [PMID 1965190, 7180843, 7380842, 10777520, 11051212, 19185523 and 1 more]; ENTPD1 [PMID 3081514, 7180843, 19185523, 19185524]; ENTPD3 [PMID 3081514, 7180843, 19185523, 19185524]; ENTPD8 [PMID 3081514, 7180843, 19185523, 19185524]; LEFTY1 [PMID 3597357, 7180843, 9214289, 19185523, 19185524]; MARK1 [PMID 340460, 2115809, 2923620, 3338458, 7180843, 8401296 and 8 more]; PFKL [PMID 340460, 2115809, 2923620, 3338458, 7180843, 8401296 and 8 more]; PFKM [PMID 340460, 2115809, 2923620, 3338458, 7180843, 8401296 and 8 more]; PFKP [PMID 340460, 2115809, 2923620, 3338458, 7180843, 8401296 and 8 more]; PYCR1 [PMID 3597357, 7180843, 9214289, 19185523, 19185524]; PYCR2 [PMID 3597357, 7180843, 9214289, 19185523, 19185524]; PYCR3 [PMID 3597357, 7180843, 9214289, 19185523, 19185524]; VNN1 [PMID 7180843, 10453733, 11047755, 19185523, 19185524]; VNN2 [PMID 7180843, 10453733, 11047755, 19185523, 19185524]; VNN3P [PMID 7180843, 10453733, 11047755, 19185523, 19185524].
NDUFS2 catalyses a step that precedes the step catalysed by ALDH1B1 [PMID 7180843, 10453733, 11047755, 19185523, 19185524]; ALDH2 [PMID 7180843, 10453733, 11047755, 19185523, 19185524]; ALDH3A2 [PMID 7180843, 10453733, 11047755, 19185523, 19185524]; ALDH7A1 [PMID 7180843, 10453733, 11047755, 19185523, 19185524]; ALDH9A1 [PMID 7180843, 10453733, 11047755, 19185523, 19185524]; CFAP410 [PMID 340460, 2115809, 2923620, 3338458, 7180843, 8401296 and 8 more]; ENTPD1 [PMID 3081514, 7180843, 19185523, 19185524]; ENTPD3 [PMID 3081514, 7180843, 19185523, 19185524]; ENTPD8 [PMID 3081514, 7180843, 19185523, 19185524]; LEFTY1 [PMID 3597357, 7180843, 9214289, 19185523, 19185524]; MARK1 [PMID 340460, 2115809, 2923620, 3338458, 7180843, 8401296 and 8 more]; PFKL [PMID 340460, 2115809, 2923620, 3338458, 7180843, 8401296 and 8 more]; PFKM [PMID 340460, 2115809, 2923620, 3338458, 7180843, 8401296 and 8 more]; PFKP [PMID 340460, 2115809, 2923620, 3338458, 7180843, 8401296 and 8 more]; PYCR1 [PMID 3597357, 7180843, 9214289, 19185523, 19185524]; PYCR2 [PMID 3597357, 7180843, 9214289, 19185523, 19185524]; PYCR3 [PMID 3597357, 7180843, 9214289, 19185523, 19185524]; VNN1 [PMID 7180843, 10453733, 11047755, 19185523, 19185524]; VNN2 [PMID 7180843, 10453733, 11047755, 19185523, 19185524]; VNN3P [PMID 7180843, 10453733, 11047755, 19185523, 19185524].
NDUFS2 controls consumption of coenzyme Q10 [PMID 7180843, 9878551, 11695836, 12231006, 12837546, 14741580 and 5 more].
NDUFS2 controls production of ubiquinol-10 [PMID 7180843, 19185523, 19185524].
NDUFS2 is in a complex with NDUFA1 [PMID 12611891, 14681455, 16756485, 16828051, 24344204, 30030361]; NDUFA10 [PMID 12611891, 14681455, 16756485, 16828051, 17438127, 24344204 and 1 more]; NDUFA11 [PMID 12611891, 14681455, 15317750, 16756485, 16828051, 24344204 and 1 more]; NDUFA12 [PMID 12611891, 14681455, 15317750, 16756485, 16828051, 24344204 and 1 more]; NDUFA13 [PMID 12611891, 14681455, 15317750, 16756485, 16828051, 24344204 and 1 more]; NDUFA2 [PMID 12611891, 12941961, 14681455, 15317750, 16756485, 16828051 and 2 more]; NDUFA3 [PMID 12611891, 14681455, 16756485, 16828051, 24344204, 30030361]; NDUFA4 [PMID 12611891]; NDUFA5 [PMID 12611891, 14681455, 15317750, 16756485, 16828051, 24344204 and 1 more]; NDUFA6 [PMID 12611891, 12941961, 14681455, 16756485, 16828051, 24344204 and 1 more]; NDUFA7 [PMID 12611891, 14681455, 15317750, 16756485, 16828051, 24344204 and 1 more]; NDUFA8 [PMID 12611891, 14681455, 16756485, 16828051, 24344204, 30030361]; NDUFA9 [PMID 12611891, 12941961, 14681455, 16756485, 16828051, 17438127 and 2 more]; NDUFAB1 [PMID 12611891, 14681455, 16756485, 16828051, 24344204, 30030361]; NDUFB1 [PMID 12611891, 14681455, 16756485, 16828051, 24344204, 30030361]; NDUFB10 [PMID 12611891, 14681455, 16756485, 16828051, 24344204, 30030361]; NDUFB2 [PMID 12611891, 14681455, 16756485, 16828051, 24344204, 30030361]; NDUFB3 [PMID 12611891, 14681455, 16756485, 16828051, 24344204, 30030361]; NDUFB4 [PMID 12611891, 14681455, 16756485, 16828051, 24344204, 30030361]; NDUFB5 [PMID 12611891, 14681455, 16756485, 16828051, 24344204, 30030361]; NDUFB6 [PMID 12611891, 12941961, 14681455, 16756485, 16828051, 24344204 and 1 more]; NDUFB7 [PMID 12611891, 14681455, 16756485, 16828051, 24344204, 30030361]; NDUFB8 [PMID 12611891, 14681455, 16756485, 16828051, 17438127, 24344204 and 1 more]; NDUFB9 [PMID 12611891, 14681455, 16756485, 16828051, 24344204, 30030361]; NDUFC1 [PMID 12611891, 14681455, 16756485, 16828051, 24344204, 30030361].
NDUFS2 is in a complex with NDUFC2 [PMID 12611891, 14681455, 16756485, 16828051, 24344204, 30030361]; NDUFS1 [PMID 12611891, 14681455, 15317750, 16756485, 16828051, 17438127 and 2 more]; NDUFS3 [PMID 12611891, 12941961, 14681455, 15317750, 16756485, 16828051 and 2 more]; NDUFS4 [PMID 12611891, 12941961, 14681455, 15317750, 16756485, 16828051 and 3 more]; NDUFS5 [PMID 12611891, 12941961, 14681455, 16756485, 16828051, 24344204 and 1 more]; NDUFS6 [PMID 12611891, 14681455, 15317750, 16756485, 16828051, 17438127 and 2 more]; NDUFS7 [PMID 12611891, 12941961, 14681455, 15317750, 16756485, 16828051 and 3 more]; NDUFS8 [PMID 12611891, 14681455, 15317750, 16756485, 16828051, 24344204 and 1 more]; NDUFV1 [PMID 12611891, 14681455, 15317750, 16756485, 16828051, 17438127 and 2 more]; NDUFV2 [PMID 12611891, 12941961, 14681455, 15317750, 16756485, 16828051 and 3 more]; NDUFV3 [PMID 12611891, 14681455, 15317750, 16756485, 16828051, 17438127 and 2 more]; TUSC3.